Organism: Chelativorans sp. (strain BNC1)

Sub-pathway: L-threonine from L-aspartate
Step 4 of 5: Homoserine kinase, gene thrB (Meso_0749), UniProt Q11KC6, EC 2.7.1.39
  L-homoserine + ATP = O-phospho-L-homoserine + ADP + H(+) [RHEA:13985]
  Evidence for the pathway: by sequence model

Pathway: L-threonine biosynthesis (amino-acid biosynthesis) in Chelativorans sp. (strain BNC1).
